UMP biosynthesis via de novo pathway in Limosilactobacillus reuteri (strain DSM 20016) (Lactobacillus reuteri)

Class: Pyrimidine metabolism

Member: Dihydroorotate dehydrogenase A (fumarate), gene pyrD (Lreu_0125), UniProt A5VHS3, EC 1.3.98.1
  (S)-dihydroorotate + fumarate = orotate + succinate [RHEA:30059]
  Cofactors: FMN
  Location: Cytoplasm
  Function: Catalyzes the conversion of dihydroorotate to orotate with fumarate as the electron acceptor.

Sub-pathway: (S)-dihydroorotate from bicarbonate
Step 1 of 3: Carbamoyl phosphate synthase large chain, gene carB (Lreu_0085), UniProt A5VHN6, EC 6.3.4.16, 6.3.5.5
  hydrogencarbonate + L-glutamine + 2 ATP + H2O = carbamoyl phosphate + L-glutamate + 2 ADP + phosphate + 2 H(+) [RHEA:18633]
  hydrogencarbonate + NH4(+) + 2 ATP = carbamoyl phosphate + 2 ADP + phosphate + 2 H(+) [RHEA:18029]
  Cofactors: Mg(2+), Mn(2+)
  Function: Large subunit of the glutamine-dependent carbamoyl phosphate synthetase (CPSase). CPSase catalyzes the formation of carbamoyl phosphate from the ammonia moiety of glutamine, carbonate, and phosphate donated by ATP, constituting the first step of 2 biosynthetic pathways, one leading to arginine and/or urea and the other to pyrimidine nucleotides. The large subunit (synthetase) binds the substrates ammonia (free or transferred from glutamine from the small subunit), hydrogencarbonate and ATP and carries out an ATP-coupled ligase reaction, activating hydrogencarbonate by forming carboxy phosphate which reacts with ammonia to form carbamoyl phosphate.
  Evidence for the pathway: by sequence model
Step 2 of 3: Aspartate carbamoyltransferase catalytic subunit, gene pyrB (Lreu_0123), UniProt A5VHS1, EC 2.1.3.2
  carbamoyl phosphate + L-aspartate = N-carbamoyl-L-aspartate + phosphate + H(+) [RHEA:20013]
  Function: Catalyzes the condensation of carbamoyl phosphate and aspartate to form carbamoyl aspartate and inorganic phosphate, the committed step in the de novo pyrimidine nucleotide biosynthesis pathway.
  Evidence for the pathway: by sequence model
